Regulon: SKN7 regulon (part 2 of 2)
Species: Candida albicans SC5314
Database: YEASTRACT+
Systematic name: C5_00240W_A
Product: kinase-regulated stress-responsive transcription factor
Targets: 2510 genes: 124 with DNA binding evidence, 2461 with expression evidence, 75 with both
Sign: positive means that the factor raises the gene's expression

CCH1, CDR11, CDR4, CDS1, CEK2, CHT2, CHT3, CIC1, CIT1, CMK1, CPH2, CPY1, CRP1, CR_00090C_A, CR_00160C_A, CR_00280C_A, CR_00290W_A, CR_00310C_A, CR_00350W_A, CR_00690C_A, CR_00840C_A, CR_01280C_A, CR_01350C_A, CR_01720W_A, CR_01820W_A,
CR_02120C_A, CR_02260C_A, CR_02270C_A, CR_02380C_A, CR_02510W_A, CR_02800C_A, CR_02880W_A, ATG13, CR_02930W_A, CR_02940C_A, DOM34, CR_03130W_A, CR_03460W_A, CR_03470W_A, CR_03540W_A, CR_03620C_A, CR_03640C_A, CR_03690W_A, CR_03710C_A, CR_04370W_A, CR_04730W_A, CR_04760C_A, SAP155, CR_05700C_A, CR_05750W_A,
CR_05860W_A, CR_05900W_A, CR_06070W_A, CR_06140W_A, CR_06230W_A, CR_06250W_A, CR_06310W_A, YBH3, CR_06930W_A, CR_07170W_A, CR_07200W_A, CR_07250C_A, CR_07470W_A, CR_07480W_A, CR_07690W_A, CR_07700W_A, CR_07830C_A, CR_07840C_A, CR_07870W_A, CR_08040W_A, CR_08050C_A, CR_08270W_A, CR_08300C_A, CR_08670C_A, CR_08830W_A,
CR_08880C_A, CR_08900C_A, CR_08920W_A, SLP3, CR_09100C_A, CR_09140C_A, CR_09150W_A, CR_09350C_A, CR_09610C_A, CR_09670C_A, CR_09830W_A, CR_09990W_A, CR_10190C_A, CSC25, CSH1, CSP37, CTF1, CUE5, CUP2, CWH8, CYB2, CYP5, DFG5, DOA1, DOA4,
DOT4, DQD1, DSE1, ECI1, ECM15, ECM21, ECM22, ECM4, EHD3, ENA2, ERG4, ERG8, ESA1, FCA1, FCR1, FDH1, FEN12, FGR17, FGR37, FGR41, FMP45, FOX2, FOX3, FRP3, FUN31,
GAC2, GAD1, GAL1, GAL102, GAL7, GAT1, GCN5, GCY1, GDS1, GLC3, GLO2, GPI2, GRP1, GSY1, GYP7, HAC1, HAL21, HAL22, HAP3, HAP41, HAP42, HBR2, HEX1, HFL2, HGT1,
HGT10, HGT19, HGT2, HGT20, HGT3, HGT4, HGT8, HNT1, HRQ2, HSK3, HSM3, HSP30, HST6, ICL1, IDH2, IDP1, IFD3, IFD6, IFE1, IFF5, IFR1, IFR2, IFU5, IHD2, IME2,
IML2, IST2, KIS1, KSR1, LAP3, LAP4, LAP41, LDG3, LEU2, LEU42, LIP10, LKH1, LPD1, LPG20, LRO1, LSC2, LYP1, LYS14, MCR1, MDH1, MDH1-1, MDM34, MDR1, MED10, MED17,
MED7, MEP2, MET18, MET28, MIH1, MIS11, MKC1, MLS1, MNL1, MNN1, MNN22, MNN23, MNT1, MOB2, MODF, MOH1, MPT5, MRF1, MRS7, MXR1, MYO5, NCB2, NCR1, NPL4, NTH1,
NUP49, NUP60, OCA1, OLE2, OPT8, ORC3, ORM1, OSH3, OST1, OYE2, OYE22, OYE32, PAN3, PBP2, PCL5, PDI1, PDK2, PDR6, PEX12, PEX13, PEX14, PEX17, PEX19, PEX4, PEX5,
PEX6, PEX7, PFK26, PGA10, PGA22, PGA37, PGA48, PGI1, PHHB, PHO88, PIR1, PIR32, PKH2, PLB4.5, PMT2, PMT6, PNC1, PNG2, POT1, POT1-2, POX1-3, PPE1, PPR1, PRB1, PRC2,
PRD1, PRN1, PRO3, PRP13, PRR2, PSA2, PST1, PST3, PTC1, PTR2, PTR22, PUT1, PXA1, PXA2, PXP2, QDR2, QDR3, RAD16, RAM2, RBR2, RCH1, REG1, RGA2, RGS2, RHD1,
RHD3, RIB4, RIB5, RIM101, RIM15, RIM20, RIX7, RME1, ROA1, ROB1, RPC19, RPN1, RPN2, RPN4, RPN5, RPN7, RPT1, RPT6, RSN1, RTA3, RTG3, RVB2, RXT3, SAC1, SAC6,
SAH1, SAP1, SAP3, SAP98, SCP1, SCT1, SCT2, SDS24, SEC18, SEC23, SEC34, SEC65, SFT2, SGA1, SHA3, SHP1, SIN3, SIW14, SKN2, SKO1, SLY41, SMM1, SMP3, SNQ2, SOD2,
SOG2, SOK1, SOL3, SOU1, SPO75, SPS20, SRO77, SRT1, SSD1, SST2, SSU72, STB3, STD1, STE24, STT4, SYS3, TAL1, TEA1, TES15, TFS1, TIP120, TNA1, TPK2, TPO2, TPS3,
TRP99, TUS1, UBA1, UBC8, UGA1, UGA2, UGA4, UME1, UME7, URE2, VCX1, VMA11, VMA13, VMA5, VMA7, VPH2, VPS11, VPS21, VPS23, VPS34, VPS35, VPS70, VTC3, WAR1, XOG1,
XUT1, YCP4, YDC1, YHB5, YIM1, YMX6, YOR1, YWP1, ZCF1, ZCF10, ZCF11, ZCF19, ZCF20, ZCF39, ZCF7, ZNC1

Microarray analysis - TF Over-expression vs WT (indirect evidence; PMID 28752552). Strain CEC3785. Condition: Overnight cultures were diluted to OD600 = 0.2 in 50 ml of YPD + ATc (3 µg/ml) and grown for 2 h at 30°C. Genes positively regulated (662):
ACC1, ADH2, ADH5, ADP1, AGO1, AHP1, ALO1, AMO2, ARE2, ARG3, ARG4, ARG83, ARR3, ASG1, ATP18, ATP7, AUR1, AUT7, BGL2, BMT5, BMT8, BRE1, BRF1, BTS1, BUD14,
BUD5, BUL1, C1_00310W_A, C1_00540C_A, C1_00580W_A, C1_00700W_A, C1_01130W_A, C1_01250W_A, C1_01290C_A, C1_01340C_A, C1_01460W_A, C1_01510W_A, C1_01530C_A, C1_01610C_A, C1_01680C_A, C1_01930W_A, C1_02030C_A, C1_02040C_A, C1_02060W_A, C1_02440C_A, C1_02500W_A, C1_02650W_A, PMP5, C1_02800W_A, C1_02850W_A,
C1_02890C_A, C1_02900C_A, C1_03120W_A, C1_03270W_A, C1_03280W_A, C1_03510C_A, C1_03720C_A, C1_03870C_A, C1_04160C_A, C1_04180W_A, C1_04370C_A, C1_04580C_A, C1_04910C_A, C1_04970W_A, C1_05190C_A, C1_05270C_A, C1_05320C_A, C1_05330C_A, C1_05370C_A, C1_05380C_A, C1_05900W_A, C1_05990C_A, C1_06270W_A, C1_06440C_A, C1_06620C_A,
C1_06700W_A, C1_06760C_A, C1_06820W_A, C1_06840C_A, C1_07060C_A, C1_07130C_A, C1_07150W_A, C1_07160C_A, C1_07360W_A, C1_07440W_A, ECO1, C1_07920W_A, C1_08610C_A, PRP11, C1_08900W_A, C1_08930C_A, C1_09210C_A, C1_09220W_A, C1_09320C_A, C1_09340C_A, C1_09770W_A, C1_09780C_A, C1_09950C_A, C1_09980C_A, C1_10170W_A,
C1_10280C_A, C1_10320W_A, C1_10420C_A, C1_10890C_A, C1_11080W_A, C1_11100W_A, C1_11150W_A, C1_11510C_A, C1_11530C_A, C1_11620W_A, C1_11670W_A, C1_11800C_A, C1_11880W_A, C1_12470W_A, C1_12480W_A, MMS2, C1_12670C_A, RIB7, C1_12830C_A, C1_12880C_A, C1_12920C_A, C1_12930C_A, C1_13430C_A, C1_13690C_A, ATG12,
C2_00270C_A, C2_00640W_A, C2_00700W_A, C2_00770W_A, C2_00940W_A, C2_01190C_A, C2_01310W_A, C2_01660C_A, C2_01760C_A, C2_02050C_A, C2_02280W_A, C2_02310W_A, C2_02550C_A, C2_02660W_A, C2_02670C_A, C2_02870W_A, C2_03140C_A, C2_03260W_A, C2_03290W_A, C2_03460C_A, MNN42, MNN41, SNF6, C2_04080W_A, C2_04100W_A,
C2_04180C_A, C2_04480W_A, C2_04700C_A, C2_04750W_A, C2_04960C_A, C2_05490W_A, C2_05580W_A, C2_05960C_A, C2_06030W_A, C2_06260W_A, C2_06440C_A, C2_06630C_A, C2_06740W_A, C2_06760C_A, C2_06770W_A, C2_06890C_A, C2_06930C_A, ZTA1, C2_07410W_A, C2_07430C_A, C2_07510W_A, NAM8, C2_07760W_A, C2_07800W_A, C2_08060W_A,
C2_08330W_A, C2_08390W_A, C2_08900W_A, C2_08920W_A, C2_08950W_A, C2_09030W_A, C2_09100C_A, C2_09160W_A, C2_09590C_A, C2_09600C_A, C2_09830C_A, C2_09860C_A, C2_09870W_A, C3_00360W_A, C3_00520W_A, C3_00620C_A, C3_00640W_A, C3_01090W_A, C3_01100W_A, MNE1, C3_01560W_A, C3_02290W_A, C3_02340W_A, C3_02410C_A, C3_02690C_A,
C3_02720W_A, NSG2, C3_02870C_A, BET5, C3_03410C_A, C3_03510C_A, C3_03530W_A, C3_03560W_A, PHB12, C3_03670W_A, C3_03760W_A, C3_03920W_A, C3_04260W_A, C3_04730C_A, C3_05060W_A, C3_05660C_A, C3_05750C_A, C3_06050C_A, C3_06270C_A, C3_06520C_A, C3_06690C_A, C3_06700C_A, C3_06740W_A, C3_06800C_A, TAF12,
C3_06950W_A, C3_07460W_A, EVP1, C3_07550C_A, C3_07760C_A, C4_00330C_A, C4_00500W_A, MMM1, C4_00700C_A, C4_00710W_A, C4_00740W_A, C4_01220C_A, C4_01230C_A, C4_01240C_A, C4_01560C_A, C4_01860C_A, C4_02400C_A, PRE7, C4_02520C_A, C4_02770C_A, C4_02780W_A, C4_03050C_A, C4_03490C_A, C4_03810W_A, C4_03830W_A,
C4_04130W_A, C4_04160W_A, C4_04300C_A, C4_04400C_A, PIS1, C4_05260W_A, C4_05400C_A, C4_05590W_A, C4_06040W_A, C4_06620C_A, C4_06910W_A, C4_07080C_A, C4_07200C_A, C5_00250C_A, C5_01000C_A, C5_01190W_A, C5_01420W_A, C5_02040W_A, C5_02140C_A, SRG1, C5_02620C_A, C5_02730C_A, SNU66, C5_03260C_A, C5_03690W_A,
C5_03800W_A, C5_03920C_A, C5_04460C_A, C5_04470C_A, C5_04480C_A, C5_04540C_A, C5_05140W_A, RHT1, C6_00500C_A, C6_00660C_A, C6_00700C_A, C6_00800C_A, GPX31, C6_00900C_A, C6_01210W_A, C6_01380C_A, C6_01560W_A, C6_01940W_A, C6_02160W_A, C6_02180W_A, C6_02420W_A, C6_02430W_A, C6_02680W_A, C6_02740W_A, C6_02800W_A,
C6_02900C_A, C6_03050C_A, C6_03260W_A, C6_03310W_A, C6_04240W_A, C7_00910C_A, C7_00920C_A, C7_01150W_A, C7_01160C_A, C7_01610W_A, NSL1, C7_02290W_A, C7_03150W_A, C7_03380W_A, C7_03400C_A, C7_03480W_A, C7_03500W_A, C7_03560W_A, C7_03820C_A, ENV7, CAN3, CAP1, CAS1, CCC2, CCE1,
CCP1, CCS1, CDC12, CDC14, CDC19, CDC4, CDC5, CDC53, CDG1, CFL2, CHK1, CHO1, CHS1, CHS8, CIP1, CKA1, CMK2, CMP1, CNT, COQ3, COQ5, COX11, COX4, COX6, CPH1,
CRL1, CR_00090C_A, CR_00130C_A, CR_00160C_A, CR_00220W_A, CR_00340C_A, CR_00460C_A, CR_00700W_A, CR_00880W_A, CR_01090W_A, CR_01300W_A, CR_02300C_A, CR_02460W_A, CR_02770C_A, CR_02800C_A, CR_03120W_A, CR_03160W_A, CR_03440W_A, CR_03590C_A, CR_04150W_A, CR_04400W_A, CR_04850C_A, CR_04880W_A, CR_05310W_A, CR_05560W_A,
CR_05640C_A, CR_06070W_A, CR_06170W_A, CR_06270W_A, CR_06330C_A, CR_06450W_A, CR_06620W_A, ICE2, CR_06850C_A, CR_07200W_A, CR_07320C_A, CR_07460C_A, FUN30, CR_07920W_A, CR_08470W_A, CR_08830W_A, CR_09440C_A, CR_09530C_A, CR_09580C_A, CR_09750C_A, CR_09810W_A, CR_10130W_A, CR_10280W_A, CR_10310W_A, CR_10420W_A,
CR_10430C_A, CR_10530W_A, CR_10800C_A, CR_10810C_A, CSE4, CTA3, CTR1, CTR2, CYK3, CYP5, CYR1, CYT2, DAG7, DAL8, DBF2, DCC1, DDR48, DEF1, DOT1, DRE2, EAF3, ECM3, ECM331, ELA1, EMP46,
ENA21, ERG26, EXO70, FAD3, FAL1, FAV2, FBP1, FGR22, FGR27, FGR29, FLC3, FMA1, FTH1, FUM11, FZO1, GAL102, GAP4, GDB1, GLG2, GLK1, GPD1, GPH1, GPX2, GRE2, GRF10,
GST2, GTT11, GTT12, GYP5, HCM1, HFL2, HGT14, HGT18, HHF22, HHT1, HHT2, HHT21, HIP1, HNT1, HSP21, HSP31, HSP70, HSP78, HST3, HST7, HTA1, HTA2, HXK2, IFA14, IFA4,
IFE2, IFG3, IFM1, INT1, IPK1, IPL1, IPT1, IRR1, KIP4, KNS1, KRE1, KTI12, LEA1, LHP1, LMO1, LSC1, LSC2, LSP1, LTV1, LYS144, MCM1, MDM34, MEA1, MED10, MED3,
MIA40, MIT1, MMS21, MNN14, MNN21, MNR2, MNT2, MODF, MP65, C5_01700W_A, MRS4, MSF1, MSH2, MSS4, NAT2, NBP35, NCE102, NDT80, NHP6A, NIP7, NOP15, NUO1, NUO2, PAM16, PAN6,
PBS2, PDC11, PDC12, PDE2, PDS5, PDX1, PEP12, PET100, PET127, PEX22, PEX4, PFK1, PGA13, PGA23, PGA28, PGA56, PGA6, PGK1, PHO8, PHO87, PHR1, PHR2, PLB5, PLC2, PNC1,
POL1, POT1-2, PRC2, PRE1, PRK1, PRN4, PTC8, PTK2, PTP3, PUF3, PXA2, QCR7, RAD51, RAD52, RAD6, RBT4, RFA1, RHB1, RHO2, RIB5, RIM1, RKI1, RMS1, RNR1, RPC19,
RPO41, RPS1, RPS30, RPT2, RTA4, RTG1, RTT101, SAM37, SAM51, SAP5, SAP6, SBP1, SCH9, SCO1, SDH4, SEC14, SEC72, SER1, SET1, SET6, SFL2, SGD1, SHE9, SHY1, SIM1,
SKN7, SLN1, SMC3, SMC6, SMF12, SNO1, SNT1, SOD1, SOD2, SOL1, SOU2, SPA2, SPE2, SPL1, SPT14, SRR1, SSK1, SSO2, SSR1, SSU1, SSU81, SYN8, TAL1, TCC1, TDH3,
TEC1, TES1, TFC4, TIM13, TIM44, TOS1, TPI1, TPK1, TPO4, TRM12, TRR1, TRS20, TRX1, TSA1, TSA1B, UBC4, UBP6, UCF1, UGA3, URA3, USO5, UTP21, UTR2, VPS21, VTI1,
WH11, WOR1, WSC1, XKS1, YCF1, YDC1, YFH1, YHB1, YHM1, YIM1, ZCF21, ZCF23

Microarray analysis - TF Over-expression vs WT (indirect evidence; PMID 28752552). Strain CEC3785. Condition: Overnight cultures were diluted to OD600 = 0.2 in 50 ml of YPD + ATc (3 µg/ml) and grown for 2 h at 30°C. Genes negatively regulated (571):
ACO2, ACS2, ADE12, ADE13, ADE2, ADE6, ADK1, AGE2, AHP2, AIP2, ALD5, ALG11, ALG8, ALS2, ALS4, APA2, APE3, APM1, ARC1, ARC15, ARF2, ARO3, ASH2, ATO10, ATO7,
ATS1, BAT21, C1_00090W_A, C1_00100C_A, C1_00160C_A, C1_00210C_A, C1_00270W_A, C1_00470C_A, TSC13, C1_01190C_A, C1_01540W_A, C1_01630W_A, C1_02730W_A, C1_03140W_A, C1_03400W_A, C1_03430W_A, C1_03790C_A, C1_04120C_A, C1_04340C_A, C1_04430C_A, C1_04470C_A, C1_04930C_A, C1_04990C_A, C1_05230W_A, C1_05610W_A,
C1_05670W_A, C1_06030C_A, C1_07040C_A, C1_07390W_A, C1_07400C_A, C1_07510W_A, C1_07610C_A, C1_08040W_A, C1_08240C_A, C1_08440C_A, C1_08780W_A, C1_09240C_A, C1_09470C_A, C1_09620C_A, C1_09810W_A, C1_10060C_A, C1_10410W_A, C1_10730W_A, C1_10920W_A, C1_10980W_A, C1_12000C_A, C1_12090C_A, C1_12180C_A, C1_12400C_A, C1_13240W_A,
C1_13290W_A, C1_13790C_A, APL1, C1_14160W_A, C1_14180W_A, RSC8, C1_14320C_A, C1_14330W_A, C1_14350W_A, C1_14430C_A, C1_14550C_A, C1_14560C_A, C1_14630C_A, C2_00190C_A, C2_00230W_A, C2_00650W_A, C2_00820W_A, C2_01140C_A, C2_01340W_A, C2_01530C_A, C2_01540W_A, C2_01680C_A, C2_01750C_A, C2_02330W_A, C2_02580W_A,
MUD2, C2_03110W_A, C2_03150C_A, C2_03340W_A, C2_03450W_A, C2_03570C_A, C2_04410W_A, C2_04430W_A, C2_04500W_A, C2_04670W_A, C2_05060C_A, OSH4, C2_05800C_A, C2_05830C_A, C2_06040C_A, C2_07020C_A, C2_07140W_A, C2_07610C_A, C2_07620W_A, C2_07710W_A, C2_07910C_A, C2_08340C_A, C2_08350C_A, C2_08460C_A, IRF1,
C2_09240C_A, C2_09280C_A, C2_09630C_A, C2_09850C_A, ECS1, C2_10300C_A, MIG2, C2_10730W_A, C3_00100W_A, C3_00120W_A, C3_00130C_A, C3_00140W_A, C3_00150W_A, C3_00160C_A, C3_00190W_A, C3_00680C_A, C3_00990C_A, C3_01190C_A, C3_01640C_A, C3_01660W_A, C3_01690W_A, PAL1, PSP2, C3_02210C_A, C3_02330C_A,
C3_02630C_A, C3_02660W_A, C3_02890C_A, C3_03000W_A, C3_03860W_A, C3_04040W_A, C3_04360W_A, C3_04370C_A, C3_04630W_A, C3_04750W_A, C3_04790W_A, C3_04810C_A, C3_04920C_A, C3_05450C_A, C3_05510W_A, C3_05860C_A, C3_06350W_A, C3_06490W_A, C3_06640W_A, C3_06860C_A, C3_07170C_A, C3_07370W_A, C3_07690C_A, C3_07900C_A, C4_00580W_A,
C4_01960C_A, C4_02850W_A, DNF3, C4_03140C_A, C4_03190W_A, C4_03200C_A, C4_03290W_A, CPD2, AIF1, C4_03460C_A, C4_03580W_A, C4_03730C_A, C4_03740W_A, C4_03860C_A, C4_03870C_A, C4_03880W_A, C4_03930C_A, C4_04020C_A, C4_04650W_A, C4_04810C_A, C4_04860W_A, C4_04990C_A, C4_05330C_A, C4_05360C_A, C4_05730W_A,
C4_06090C_A, RVB1, C4_06950W_A, C4_07000W_A, C4_07130W_A, C4_07260W_A, C5_00030W_A, C5_00380W_A, SET5, C5_01470C_A, C5_01560C_A, C5_01880C_A, C5_01960C_A, C5_02280C_A, C5_03030W_A, C5_03100C_A, C5_03520W_A, C5_03530C_A, C5_03740W_A, C5_03830C_A, C5_03840W_A, C5_03940C_A, C5_04010C_A, C5_04050W_A, C5_04260W_A,
C5_04360C_A, C5_04640C_A, C5_04890C_A, C5_04900C_A, C5_04910W_A, C5_04980W_A, C5_05040W_A, C5_05210W_A, PSY4, C6_00170C_A, C6_00230W_A, C6_00490W_A, C6_00560W_A, C6_00690W_A, C6_00890W_A, C6_01090C_A, C6_01200W_A, C6_01330C_A, C6_01470W_A, C6_01490C_A, GBU1, C6_02020C_A, CMI1, C6_02540C_A, C6_02560W_A,
C6_02690C_A, C6_02940C_A, C6_02950C_A, C6_03210C_A, C6_03280W_A, C6_03540W_A, C6_03550C_A, C6_03620C_A, C6_03880W_A, C6_04140C_A, C6_04250W_A, C6_04320C_A, C6_04560W_A, C6_04650W_A, C7_00240W_A, C7_00310C_A, C7_00630C_A, C7_00830C_A, C7_01380W_A, C7_01480W_A, C7_01710W_A, C7_01910C_A, C7_02110W_A, C7_02160W_A, C7_02520W_A,
C7_02560W_A, C7_02600C_A, C7_02610C_A, SAP190, C7_03200C_A, C7_03650W_A, C7_03880C_A, C7_03890C_A, C7_04310C_A, CAG1, CAM1, CAN1, CAS5, CCT8, CCW14, CDC55, CDC60, CHR1, CHS5, CNH1, COG4, CRG1, CRH12, CRN1, CRP1,
CR_00280C_A, CR_00840C_A, CR_01280C_A, CR_01320C_A, CR_01340W_A, CR_01410C_A, CR_01820W_A, CR_02880W_A, ATG13, CR_02930W_A, CR_02940C_A, CR_03330W_A, CR_03470W_A, CR_04110W_A, CR_04120C_A, CR_04330W_A, CR_04980C_A, CR_05210W_A, CR_05760C_A, CR_06020W_A, CR_06140W_A, CR_06230W_A, CR_06310W_A, CR_06580W_A, CR_06790C_A,
CR_06870C_A, CR_06970C_A, CR_06990W_A, CR_07190W_A, CR_08190W_A, CR_08200C_A, CR_08300C_A, CR_08380C_A, CR_08430W_A, CR_08980C_A, CR_09350C_A, CR_09390C_A, CR_09610C_A, CR_09660W_A, CR_09990W_A, CR_10120C_A, CR_10380C_A, CR_10500C_A, VPS3, BPL1, CR_10770W_A, CSO99, CTF5, CUE5, CWH41,
CWH8, DAK2, DDI1, DIT1, DOA1, DOG1, DOT4, DPP3, DPS1-1, DQD1, DSL1, ECM22, ERF1, ERO1, ERV29, ERV46, FAD1, FCR1, FCY2, FET34, FGR10, FGR12, FGR17, FGR24, FOL1,
GAC2, GBP2, GCD2, GCN1, GCN3, GCN4, GCN5, GCV1, GCV2, GCV3, GCY1, GEF2, GIT2, GLN1, GLN4, GLO3, GPX1, GRP1, GRS1, GSL2, GYP1, HAC1, HAL9, HAP3, HGH1,
HGT8, HIS4, HMG1, HNM1, HOL2, HOM2, HOM3, HOM6, HST2, HTS1, IFF9, IFR2, ILV2, ILV5, IMP2, INO2, INP51, JEM1, KIP3, KRS1, LEU2, LIP10, LKH1, LPI9, LYS12,
LYS142, LYS143, LYS22, LYS4, MAK16, MAK21, MAK32, MCR1, MDN1, MDS3, MED17, MED19, MED4, MED5, MED8, MEP2, MET14, MET18, MIS11, MIS12, MKK2, MNN1, MNN22, MRR2, MST1,
MSU1, MTS1, NAG1, NCS2, NGT1, NMA111, NOP13, NPL4, NPL6, NRG2, NSA1, OFD1, OPT7, OST1, OYE22, PBP2, PBR1, PCL2, PDX3, PFK26, PGA16, PGA26, PGA43, PGA63, PHO100,
PHO23, PHR3, PIR32, PKH3, PLB2, PMR1, PMT2, POP3, PPR1, PRD1, PRI2, PRM1, PRN1, PRP39, PRR2, PRY1, PSD2, PSF3, PST3, PTC1, PTR2, RCA1, RCN1, REG1, RGA2,
RHD1, RHR2, RIM101, RIM9, RME1, RNA1, ROA1, ROB1, RPA12, RPL3, RPS21, RRN3, RVB2, SAC1, SAM2, SAM35, SAP3, SAS3, SDH1, SEC18, SEC20, SEC27, SEC34, SEF1, SEF2,
SER33, SET3, SFL1, SFU1, SHM1, SHM2, SIP5, SIZ1, SKO1, SMP3, SOL3, SRB1, SRT1, SSP96, SSZ1, STE3, STE4, SUI2, SUP35, SVF1, SWR1, THS1, TIP120, TLO1, TLO11,
TLO8, TPK2, TPO3, TRK1, TUP1, UBA2, UBC15, UBP13, UFE1, VID21, VPH2, VPS13, VPS2, VTC3, WAL1, YPT52, YST1, ZCF11, ZCF7, ZRT101, ZSF1

Microarray analysis - wt vs TF overexpression (indirect evidence; PMID 28752552). Strain SC5314. Condition: YPD growth, 30.C, 4h of TF overexpression. Genes negatively regulated (42):
AMO1, ARD, C1_00020C_A, C1_05540C_A, C1_14190C_A, C3_03460C_A, C3_05320W_A, C4_00060W_A, C4_01710C_A, C4_04800W_A, C5_05440C_A, C6_01420C_A, C7_01430C_A, CR_03260W_A, CR_07160C_A, CR_08290W_A, CR_10200W_A, EHT1, FGR3, FRE30, FRE7, GAL10, MUM2, OPT1, OPT3,
OSM2, PGA19, PGA38, PHO84, RBE1, RCK2, REP1, RGD3, SAP2, SFC1, SIT1, SLA1, VPS27, C2_08300C_A, CR_01860W_A, CR_01840W_A, C5_04500W_A
